Organism: Shewanella oneidensis (strain ATCC 700550 / JCM 31522 / CIP 106686 / LMG 19005 / NCIMB 14063 / MR-1)

Sub-pathway: 7,8-dihydroneopterin triphosphate from GTP
Step 1 of 1: GTP cyclohydrolase 1, gene folE (SO_4254), UniProt Q8E9L6, EC 3.5.4.16
  GTP + H2O = 7,8-dihydroneopterin 3'-triphosphate + formate + H(+) [RHEA:17473]
  Evidence for the pathway: by sequence model

Pathway: 7,8-dihydroneopterin triphosphate biosynthesis (cofactor biosynthesis) in Shewanella oneidensis (strain ATCC 700550 / JCM 31522 / CIP 106686 / LMG 19005 / NCIMB 14063 / MR-1).
